Organism: Homo sapiens
Source: CollecTRI2
Regulator class: DNA-binding transcription factor
Content: signed links from curated resources and from text mining of abstracts (ExTRI2); counts in brackets are statements of an increase or a decrease

Repressed targets (4):
- MMP2 (matrix metallopeptidase 2): ExTRI2; PMID 35210862
- MMP1 (matrix metallopeptidase 1): ExTRI2; PMID 35210862
- BCL2 (BCL2 apoptosis regulator): ExTRI2; PMID 35210862
- HGF (hepatocyte growth factor): ExTRI2; PMID 35210862

Regulator: ZNF154 (zinc finger protein 154)
